The main estrogen receptors signaling pathways: in the genomic pathway, classic estrogen receptors (ER A and B) act as transcription factors upon homo- or heterodimers
Estrogen Receptors and Melanoma: A Review. Emi Dika, et al. Cells. 2019 Nov;8(11):1463. PMC6912660, F1

The main estrogen receptors signaling pathways: in the genomic pathway, classic estrogen receptors (ER α and β) act as transcription factors upon homo- or heterodimers. ER α promotes DNA transcription, while ERβ inhibits it. In the non-genomic pathway ERs act as membrane receptors and they lead to increased activity of the RAS/BRAF/MEK axis. demonstrates cross-talk with EGFR receptor pathway. The G protein-coupled estrogen receptor (GPER) acts via intracellular cAMP-protein kinase (PK) and cAMP-response element-binding protein (CREB) phosphorylation.

Text mining of the figure suggests these Homo sapiens genes: EGF, SOS1, BRAF
Text mining of the figure suggests these Mus musculus genes: Egf, ras, ac, Sos1, Braf
